DNAJA3: innate immunity interactions
Curated in InnateDB. Organism: Homo sapiens.

- DNAJA3 interacts with JAK2 (physical association). coimmunoprecipitation, epithelial cell, larynx, PMID 11679576; affinity chromatography technology, PMID 11679576
- DNAJA3 interacts with Jak2 (physical association). two hybrid, PMID 11679576
- DNAJA3 physically interacts with CHUK (physical interaction). gst pull down, kidney cell line, PMID 15601829
- DNAJA3 physically interacts with IKBKB (physical interaction). gst pull down, epithelial cell, ovary, PMID 15601829
- DNAJA3 physically interacts with Nfkbia (physical interaction). gst pull down, kidney cell line, PMID 15601829
- DNAJA3 physically interacts with Nfkbib (physical interaction). gst pull down, kidney cell line, PMID 15601829
- DNAJA3 physically interacts with RELA (physical interaction). gst pull down, kidney cell line, PMID 15601829; pull down, PMID 15601829
- IKBKG physically interacts with DNAJA3 (physical interaction). gst pull down, epithelial cell, ovary, PMID 15601829
- NFKBIA physically interacts with DNAJA3 (physical interaction). coimmunoprecipitation, kidney cell line, PMID 15601829; pull down, PMID 15601829
- NFKBIB physically interacts with DNAJA3 (physical interaction). coimmunoprecipitation, kidney cell line, PMID 15601829; pull down, PMID 15601829